Regulon: L20_leader regulon
Species: Clostridium kluyveri DSM 555
Database: RegPrecise 3
Biological process: Ribosome biogenesis
Regulator family: RF00558
Regulog: L20_leader - Clostridiaceae
Regulator type: RNA regulatory element
Size: 2 genes in 1 operons
Method: comparative genomics reconstruction; positions are relative to the first gene's start codon

Regulated operons:
Operon rpmI-rplT
  Element: AAACGTTAAGAAGAA... at -190 (score 58.8)
  rpmI (CKL_3195): LSU ribosomal protein L35p
  rplT (CKL_3194): LSU ribosomal protein L20p
